MNXR206871: reaction in the MetaNetX namespace

Reaction: diglyceride + Sm (D18:0/24:1), Sphingomyelin = N-acylsphingosine + Phosphatidylcholine
Not balanced or not checked.
Compounds:
- diglyceride (MNXM1560580; vmhM:dag_hs), C47H68O5, charge 0, SMILES CCC=CCC=CCC=CCC=CCC=CCC=CCCC(=O)OCC(CO)OC(=O)CCC=CCC=CCC=CCC=CCC=CCC=CCC
- Sm (D18:0/24:1), Sphingomyelin (MNXM1560745; vmhM:sphmyln180241_hs), C47H96N2O6P, charge 1, SMILES CCCCCCCCC=CCCCCCCCCCCCCCC(O)=NC(COP(=O)(O)OCC[N+](C)(C)C)C(O)CCCCCCCCCCCCCCC
- N-acylsphingosine (MNXM1563937; vmhM:crm_hs), C19H36NO3*, charge 0, SMILES [*]C(=O)N[C@@H](CO)[C@H](O)/C=C/CCCCCCCCCCCCC
- Phosphatidylcholine (MNXM1564056; vmhM:pchol_hs), C10H18NO8P*2, charge 0, SMILES [*]C(=O)OCC(COP(=O)([O-])OCC[N+](C)(C)C)OC([*])=O

The same reaction in each source database:
- VMH SMS13: Phosphatidylcholine + N-acylsphingosine => diglyceride + Sm (D18:0/24:1), Sphingomyelin
